Ubiquinone biosynthesis in Francisella tularensis subsp. tularensis (strain FSC 198)

Class: Cofactor biosynthesis

Member: 3-demethoxyubiquinol 3-hydroxylase, gene coq7 (FTF0537), UniProt Q14IS8, EC 1.14.99.60
  a 5-methoxy-2-methyl-3-(all-trans-polyprenyl)benzene-1,4-diol + AH2 + O2 = a 3-demethylubiquinol + A + H2O [RHEA:50908]
  Cofactors: Fe cation
  Location: Cell membrane; Peripheral membrane protein
  Function: Catalyzes the hydroxylation of 2-nonaprenyl-3-methyl-6-methoxy-1,4-benzoquinol during ubiquinone biosynthesis.
  Evidence for the pathway: by sequence model
Member: 4-hydroxybenzoate octaprenyltransferase, gene ubiA (FTF0856c), UniProt Q14HY6, EC 2.5.1.39
  all-trans-octaprenyl diphosphate + 4-hydroxybenzoate = 4-hydroxy-3-(all-trans-octaprenyl)benzoate + diphosphate [RHEA:27782]
  Cofactors: Mg(2+)
  Location: Cell inner membrane; Multi-pass membrane protein
  Evidence for the pathway: by sequence model
Member: Ubiquinone/menaquinone biosynthesis C-methyltransferase UbiE, gene ubiE (FTF1296), UniProt Q14GU4, EC 2.1.1.163, 2.1.1.201
  a 2-demethylmenaquinol + S-adenosyl-L-methionine = a menaquinol + S-adenosyl-L-homocysteine + H(+) [RHEA:42640]
  a 2-methoxy-6-(all-trans-polyprenyl)benzene-1,4-diol + S-adenosyl-L-methionine = a 5-methoxy-2-methyl-3-(all-trans-polyprenyl)benzene-1,4-diol + S-adenosyl-L-homocysteine + H(+) [RHEA:28286]
  Function: Methyltransferase required for the conversion of demethylmenaquinol (DMKH2) to menaquinol (MKH2) and the conversion of 2-polyprenyl-6-methoxy-1,4-benzoquinol (DDMQH2) to 2-polyprenyl-3-methyl-6-methoxy-1,4-benzoquinol (DMQH2).
  Evidence for the pathway: by sequence model
